Level of organisation: Cellular
Cell type: hepatocyte
Component: object triglyceride (CHEBI:17855), action increased
Upstream events: Synthesis, De Novo Fatty Acid (FA); Increase, Fatty acid influx; Up Regulation, SCD-1; Decreased, Mitochondrial Fatty Acid Beta Oxidation; Disrupted Lipid Storage; Accumulation, Fatty acid; Activation, Mineralocorticoid Receptor; Increase, SREBF1; Activation, MAPK
Downstream events: Increase, Mitochondrial dysfunction; Increase, Liver steatosis; Increase, Lipid droplet; Increase, DGAT1
Taxa (evidence): Vertebrates (high)
Life stages: Adult (high), Juvenile (moderate)
Sex: Unspecific (high)

Name: Accumulation, Triglyceride
Key event 291, AOP-Wiki

Part of:
- LXR activation leading to hepatic steatosis (AOP 34, as key event)
- AhR activation leading to hepatic steatosis (AOP 57, as key event)
- Glucocorticoid Receptor activation leading to hepatic steatosis (AOP 318, as key event)
- Pregnane X Receptor (PXR) activation leads to liver steatosis (AOP 517, as key event)
- Liver X Receptor (LXR) activation leads to liver steatosis (AOP 518, as key event)
- Xenobiotic binding to peroxisome proliferator-activated receptors (PPARs) causes dysregulation of lipid metabolism leading to liver steatosis (AOP 529, as key event)
- Mineralocorticoid Receptor Activation Leading to Increased Body Mass Index (AOP 580, as key event)
- DBDPE-induced DNA damage increase in liver leading to Non-alcoholic fatty liver disease via liver steatosis and inhibition of regeneration (AOP 591, as key event)

How it works:
Triglycerides are important building blocks for a wide variety of compounds found in organisms, with cellular concentrations reflecting the relative rate of influx and efflux, as well as the relative rate of synthesis and breakdown. However, excess accumulation leads to Fatty Liver Cells and steatosis.
In this key event we focus on excessive accumulation of triglycerides in mammalian systems. Four major pathways for triglyceride accumulation are: 1. Increased fatty acid uptake; 2. Increased De Novo FA and Lipid Synthesis; 3. Decreased FA Oxidation; 4. Decreased Lipid Efflux (Angrish et al. 2016). Chemical stressors can increase gene expression of key genes involving these pathways, leading to increased accumulation of triglycerides (Aguayo-Orozco et al. 2018). In addition, excessive dietary compounds of fatty compounds can also increase likelihood of accumulation of triglycerides (Nguyen et al. 2008). Nuclear receptors that have been implicated in causing excessive accumulation of triglycerides leading to steatosis, when overexpressed, include (Mellor et al. 2016): Aryl hydrocarbon receptor (AHR), Constitutive androstane receptor (CAR), Oestrogen receptor (ER), Farnesoid X receptor (FXR), Glucocorticoid receptor (GXR), Liver X receptor (LXR), Peroxisome proliferator-activated receptor (PPAR), Pregnane X receptor (PXR), and Retinoic acid receptor (RAR or RXR).

How it is measured or detected:
Concentrations of triglycerides, cholesterols, fatty acids, and related compounds are measured biochemically to assess levels in control versus potentially affected individuals; common techniques include high throughput enzymatic analyses, analytical ultracentrifuging, gradient gel electrophoresis, Nuclear Magnetic Resonance, lipidomics, and other direct assessment techniques (Schaefer et al. 2016; Yang and Han 2016). Analysis is often performed to look at gene expression levels to see which pathway(s) have increased expression levels, to attribute plausibility to changes in influx, eflux, synthesis, and/or breakdown pathways (Nguyen et al. 2008; Mellor et al. 2016, Aguayo-Orozco et al. 2018). Assessment of cellular components including mitochondria and membrane integrity can also be used as evidence of alteration of normal function within cells.

Taxonomic applicability:
Life Stage: Older individuals are more likely to manifest this key event (adults > juveniles) due to accumulation of triglycerides.
Sex: Applies to both males and females.
Taxonomic: Appears to be present broadly in vertebrates, with most representative studies in mammals (humans, lab mice, lab rats). Likely pervasive in many animal taxa.

References:
Aguayo-Orozco, A.A., Bois, F.Y., Brunak, S., and Taboureau, O. 2018. Analysis of Time-Series Gene Expression Data to Explore Mechanisms of Chemical-Induced Hepatic Steatosis Toxicity. Frontiers in Genetics 9(Article 396): 1-15.
Angrish, M.M., Kaiser, J.P., McQueen, C.A., and Chorley, B.N. 2016. Tipping the Balance: Hepatotoxicity and the 4 Apical Key Events of Hepatic Steatosis. Toxicological Sciences 150(2): 261–268.
Mellor, C.L., Steinmetz, F.P., and Cronin, T.D. 2016. The identification of nuclear receptors associated with hepatic steatosis to develop and extend adverse outcome pathways. Critical Reviews in Toxicology, 46(2): 138-152.
Nguyen, P., Leray, V., Diez, M., Serisier, S., Le Bloc’h, J., Siliart, B., and Dumon, H. 2008. Liver lipid metabolism. Journal of Animal Physiology and Animal Nutrition 92: 272–283.
Schaefer EJ, Tsunoda F, Diffenderfer M, Polisecki, E., Thai, N., and Astalos, B. The Measurement of Lipids, Lipoproteins, Apolipoproteins, Fatty Acids, and Sterols, and Next Generation Sequencing for the Diagnosis and Treatment of Lipid Disorders. [Updated 2016 Mar 29]. In: Feingold KR, Anawalt B, Blackman MR, et al., editors. Endotext [Internet]. South Dartmouth (MA): MDText.com, Inc.; 2000-. Available from: https://www.ncbi.nlm.nih.gov/books/NBK355892/
Yang, K. and Han, X. 2016. Lipidomics: Techniques, applications, and outcomes related to biomedical sciences. Trends in Biochemical Sciences 2016 November ; 41(11): 954–969.
NOTE: Italics symbolize edits from John Frisch